EC 2.4.1.150: N-acetyllactosaminide beta-1,6-N-acetylglucosaminyl-transferase (BRENDA) (part 1 of 2)
Reaction: UDP-N-acetyl-D-glucosamine + beta-D-galactosyl-(1->4)-N-acetyl-D-glucosaminyl-R = UDP + N-acetyl-beta-D-glucosaminyl-(1->6)-beta-D-galactosyl-(1->4)-N-acetyl-D-glucosaminyl-R
Class: Transferases > Glycosyltransferases > Hexosyltransferases
Synonyms: acetylglucosaminyltransferase, uridine diphosphoacetylglucosamine-acetyllactosaminide beta1-->6-, beta1-6GnT, C2GnT2, dIHnT, distally acting I-branching beta1,6-N-acetylglucosaminyltransferase, Galbeta1-->4GlcNAc-R beta1-->6 N-acetylglucosaminyltransferase, GCNT2, Gcnt2 gene product, gcnt3, I beta1,6-N-acetylglucosaminyltransferase, I N-acetylglucosaminyltransferase, I-branching beta-1,6-N-acetylglucosaminyltransferase, IGnT, More, N-acetylglucosaminyltransferase, UDP-GlcNAc:Gal-R, beta-D-6-N-acetylglucosaminyltransferase, uridine diphosphoacetylglucosamine-acetyllactosaminide beta1-->6-acetylglucosaminyltransferase
KEGG pathways: Glycosphingolipid biosynthesis - lacto and neolacto series
MetaCyc pathways: i antigen and I antigen biosynthesis; terminal O-glycans residues modification (via type 2 precursor disaccharide)

Protein:
- Homo sapiens, Mus musculus, Sus scrofa, Rattus norvegicus, Solanum tuberosum, Danio rerio [Leppänen 1991, Zielenski 1983, Chen 2001, Bierhuizen 1995, Mattila 1998, Sakamoto 1998, Fukuda 2002, Bennett 2002, Li 2007, Muramatsu 2008, Fernandez 2018]
- Sprague Dawley rats; Rattus norvegicus [Van den Eijnden 1983]
- gene contains three highly similar variable exons and two constant exons, each variable exon is preceded by a distinct promoter and is separately spliced to a set of two constant exons to generate functional Gcnt2 mRNA; Canis lupus familiaris, Homo sapiens, Macaca mulatta, Mus musculus, Pan troglodytes, Rattus norvegicus [Li 2007]
- gene contains two highly similar variable exons and two constant exons, each variable exon is preceded by a distinct promoter and is separately spliced to a set of two constant exons to generate functional Gcnt2 mRNA; Gallus gallus, Monodelphis domestica, Xenopus tropicalis [Li 2007]
- Gcnt2 (A2IQH4), Gcnt2 (A2IQH5) (Gcnt2 (A2IQH4): IGnT B, 2 isoenzymes: IGnT A and B; Gcnt2 (A2IQH5): IGnT A, 2 isoenzymes: IGnT A and B); Mus musculus [Chen 2000]
- GCNT2 (Q8N0V5); Homo sapiens [Zhang 2011, Peng 2019, Cheong 2017]
- GCNT3 (O95395); Homo sapiens [Rao 2016, Liu 2020]
- Gcnt3 (Q5JCT0); Mus musculus, Mus musculus C5BL/6 [Stone 2009, Rao 2016]
- Gcnt3 (Q8CH87); Rattus norvegicus [Korekane 2003]

Reaction and mechanism:
- UDP-N-acetyl-alpha-D-glucosamine + beta-D-Gal-(1->4)-beta-D-GlcNAc-(1->3)-beta-D-Gal-(1->4)-beta-D-GlcNAc-R = UDP + beta-D-Gal-(1->4)-beta-D-GlcNAc-(1->3)-[beta-D-GlcNAc-(1->6)]-beta-D-Gal-(1->4)-beta-D-GlcNAc-R (mechanism, model for regulation by putrescine); Solanum tuberosum [Bennett 2002]

Natural substrates and products:
- C2GnT forms the core 2 O-glycan branch, which is critical for oligosaccharide-mediated cell-cell interaction, IGnT forms the I antigen, both are members of a beta-1,6-N-acetylglucosaminyltransferase gene family; Homo sapiens [Bierhuizen 1995]
- a major enzyme involved in the branching of poly-N-acetyllactosamine chains in embryoglycan, branching of poly-N-acetyllactosamine chains is performed by beta1,6-N-acetylglucosaminylation of the galactosyl residue; Mus musculus [Muramatsu 2008]
- expression of I-antigen is entirely dependent on IGnT, expression of IGnT is developmentally regulated; Homo sapiens [Fukuda 2002]
- initiates formation of side chains, key enzyme in biosynthesis of I antigen of erythrocytes, N-acetyllactosamine is a more physiological acceptor than lactose; Homo sapiens [Zielenski 1983]
- the enzyme should mostly be responsible for making distal I-branch structures on poly-N-acetyllactosamine sequences in small intestine, as well as making mucin core 2 and core 4 structures, it alos has high C2/C4GnT activities; Rattus norvegicus [Korekane 2003]
- UDP-N-acetyl-D-glucosamine + oligo-N-acetyllactosaminoglycan -> ? (involved in midchain branching of oligo-N-acetyllactosaminoglycans by transferring GlcNAc in beta1,6-linkage to internal galactose residues); Homo sapiens [Leppänen 1991]
- UDP-N-acetyl-D-glucosamine + poly-N-acetyllactosamine -> ? (forms branches in poly-N-acetyllactosamines, which bear the I blood group antigen); Mus musculus [Chen 2000]
- UDP-N-acetyl-D-glucosamine + poly-N-acetyllactosamine -> ? (responsible for the conversion of linear to branched polylactosamines, cIGnT6 actions at central rather than peridistal galactose residues of linear polylactosamines in the biosynthesis of blood group I antigens); Homo sapiens [Mattila 1998]
- UDP-N-acetyl-D-glucosamine + poly-N-acetyllactosamine -> ? (responsible for the formation of the beta1-6-branched poly-N-acetyllactosamine structure, involved in generating branches to central positions of preformed as well as growing polylactosamine chains but not in synthesizing the distal branches to growing chains); Sus scrofa [Sakamoto 1998]
- UDP-N-acetyl-D-glucosamine + poly-N-acetyllactosamine; comment, then products: forms branches in poly-N-acetyllactosamines, which bear the I blood group antigen (not stated); Mus musculus [Chen 2001]
- UDP-N-acetyl-D-glucosamine + poly-N-acetyllactosaminoglycan -> ? (might function in biosynthesis of cell surface polylactosaminoglycans on Novikoff cells and blood group I antigenic structures, formation of the GlcNAcbeta(1-3)(GlcNAcbeta(1-6))Gal-R branching points in the branched type of polylactosylaminoglycans); Rattus norvegicus [Van den Eijnden 1983]

Substrates and products:
- 2 isoforms IGnT A and IGnT B, C-terminal 1/4 of IGnT B is identical to that of IGnT A, the rest of the sequences shows 63% identity; Mus musculus [Chen 2000]
- 2 types of branching enzyme activities: cIGnT6 generates beta-1,6-N-acetylglucosaminyl branches at the central galactose residue, and dIGnT6 acts on peridistal galactose residues; Homo sapiens, Sus scrofa [Mattila 1998, Sakamoto 1998, Fukuda 2002]
- absolute requirement of at least a complete Galbeta(1-4)GlcNAc residue bound to position 3 of the acceptor Gal residues, i.e. it is capable of acting only on the Gal residues of internal Galbeta(1-4)GlcNAc units, no substrates: pyridylaminated GlcNAcbeta(1-3)Galbeta(1-4)Glc and pyridylaminated Galbeta(1-3)GlcNAcbeta(1-3)Galbeta(1-4)Glc, 4 major groups according to their acceptor specificities: blood group I structure: IGnT6, core 2 in O-glycans: C2GnT6, core 4 in O-glycans: C4GnT6, 2,6-branched N-linked core: GnT V; Sus scrofa [Sakamoto 1998]
- generally, oligosaccharides with the Galbeta(1-4)GlcNAcbeta(1-3)Galbeta(1-4)Glc(Nac) sequence serve as good substrates, addition of Galalpha(1-3) or sialic acid alpha(2-6) to the non-reducing end gelactose enhances the acceptor activity, while sialic acid alpha2-3 linkage shows a repressive effect, no substrate: N-acetyl-beta-D-glucosaminyl-1,3-beta-D-galactosyl-1,4-beta-D-glucose; Mus musculus [Chen 2000]
- no substrate of cIGnT6: GlcNAcbeta(1-3)Galbeta(1-4)GlcNAc, Galbeta(1-4)GlcNAcbeta(1-3)Galbeta(1-4)(Fucalpha(1-3))GlcNAc, no transfer of GlcNAc to substrates with alpha1-3-fucosyl residues and to midchain galactoses that belongs to Lewis x determinants; Homo sapiens [Mattila 1998]
- the enzyme also shows C2GnT activity and C4GnT activity; Rattus norvegicus [Korekane 2003]
- 2 isoforms IGnT A and IGnT B, C-terminal 1/4 of IGnT B is identical to that of IGnT A, the rest of the sequences shows 63% identity; products: (not stated); Mus musculus [Chen 2001]
- UDP-N-acetyl-D-glucosamine + asialo-alpha1-acid glycoprotein -> UDP + N-acetylglucosaminylated asialo-alpha1-acid glycoprotein (GlcNAc residues are introduced to position C-6 of the terminal galactose of the glycoprotein, relative high activity towards asialo-alpha1-acid glycoprotein in Novikoff ascites tumor cells); Rattus norvegicus [Van den Eijnden 1983]
- UDP-N-acetyl-D-glucosamine + asialo-alpha1-acid glycoprotein -> UDP + N-acetylglucosaminylated asialo-alpha1-acid glycoprotein (acts on beta-galactosyl-1,4-N-acetylglucosaminyl-termini on asialo-alpha1-acid glycoproteins); Rattus norvegicus, Homo sapiens [Van den Eijnden 1983, Zielenski 1983]
- UDP-N-acetyl-D-glucosamine + beta-D-galactosyl-1,4-N-acetyl-D-glucosaminyl-R -> UDP + N-acetyl-beta-D-glucosaminyl-1,6-beta-D-galactosyl-1,4-N-acetyl-D-glucosaminyl-R; Homo sapiens [Leppänen 1991]
- UDP-N-acetyl-D-glucosamine + beta-D-galactosyl-1,4-N-acetyl-D-glucosaminyl-R -> UDP + N-acetyl-beta-D-glucosaminyl-1,6-beta-D-galactosyl-1,4-N-acetyl-D-glucosaminyl-R (GlcNAc residues are introduced to position C-6 of the terminal galactose of the glycoprotein); Rattus norvegicus [Van den Eijnden 1983]
- UDP-N-acetyl-D-glucosamine + beta-D-galactosyl-1,4-N-acetyl-D-glucosaminyl-R -> UDP + N-acetyl-beta-D-glucosaminyl-1,6-beta-D-galactosyl-1,4-N-acetyl-D-glucosaminyl-R (acts on beta-galactosyl-1,4-N-acetylglucosaminyl-termini on asialo-alpha1-acid glycoproteins); Rattus norvegicus, Homo sapiens [Van den Eijnden 1983, Zielenski 1983]
- UDP-N-acetyl-D-glucosamine + Galalpha(1-3)Galbeta(1-4)GlcNAcbeta(1-3)Galbeta(1-4)Glc -> ? (IGnT A: at 256% of the rate with lacto-N-neotetraose); Mus musculus [Chen 2000]
- UDP-N-acetyl-D-glucosamine + Galalpha(1-3)Galbeta(1-4)GlcNAcbeta(1-3)Galbeta(1-4)Glc -> ? (IGnT B: at 148% of the rate with lacto-N-neotetraose); Mus musculus [Chen 2000]
- UDP-N-acetyl-D-glucosamine + Galalpha(1-3)Galbeta(1-4)GlcNAcbeta(1-3)Galbeta(1-4)GlcNAc -> ? (reaction rate is 38% of that with GlcNAcbeta(1-3)Galbeta(1-4)GlcNAcbeta(1-3)Galbeta(1-4)GlcNAc); Homo sapiens [Leppänen 1991]
- UDP-N-acetyl-D-glucosamine + Galbeta(1-3)GlcNAcbeta(1-3)Galbeta(1-4)Glc -> ? (IGnT A: at 4% of the rate with lacto-N-neotetraose); Mus musculus [Chen 2000]
- UDP-N-acetyl-D-glucosamine + Galbeta(1-3)GlcNAcbeta(1-3)Galbeta(1-4)Glc -> ? (IGnT B: at 6% of the rate with lacto-N-neotetraose); Mus musculus [Chen 2000]
- UDP-N-acetyl-D-glucosamine + Galbeta(1-3)GlcNAcbeta(1-3)Galbeta(1-4)Glc -> ? (poor substrate); Mus musculus [Chen 2000]
- UDP-N-acetyl-D-glucosamine + Galbeta(1-3)GlcNAcbeta(1-3)Galbeta(1-4)GlcNAcbeta(1-3)Galbeta(1-4)Glc -> ? (IGnT A: at 6% of the rate with lacto-N-neotetraose); Mus musculus [Chen 2000]
- UDP-N-acetyl-D-glucosamine + Galbeta(1-3)GlcNAcbeta(1-3)Galbeta(1-4)GlcNAcbeta(1-3)Galbeta(1-4)Glc -> ? (IGnT B: at 10% of the rate with lacto-N-neotetraose); Mus musculus [Chen 2000]
- UDP-N-acetyl-D-glucosamine + Galbeta(1-3)GlcNAcbeta(1-3)Galbeta(1-4)GlcNAcbeta(1-3)Galbeta(1-4)Glc -> ? (poor substrate); Mus musculus [Chen 2000]
- UDP-N-acetyl-D-glucosamine + Galbeta(1-4)(Fucalpha(1-3))GlcNAcbeta(1-3)Galbeta(1-4)Glc -> ? (very poor substrate); Mus musculus [Chen 2000]
- UDP-N-acetyl-D-glucosamine + Galbeta(1-4)GlcNAcbeta(1-3)Galbeta(1-4)Glc -> UDP + Galbeta(1-4)GlcNAcbeta(1-3)(GlcNAcbeta(1-6))Galbeta(1-4)Glc (i.e. lacto-N-neotetraose, IGnT B forms branch in the internal Gal residue; product: no transfer to the terminal Gal residue); Mus musculus [Chen 2000]
- UDP-N-acetyl-D-glucosamine + Galbeta(1-4)GlcNAcbeta(1-3)Galbeta(1-4)GlcNAc -> UDP + Galbeta(1-4)GlcNAcbeta(1-3)(GlcNAcbeta(1-6))Galbeta(1-4)GlcNAc (cIGnT); Homo sapiens [Mattila 1998]
- UDP-N-acetyl-D-glucosamine + Galbeta(1-4)GlcNAcbeta(1-3)Galbeta(1-4)GlcNAc -> UDP + Galbeta(1-4)GlcNAcbeta(1-3)(GlcNAcbeta(1-6))Galbeta(1-4)GlcNAc (cIGnT6); Sus scrofa [Sakamoto 1998]
- UDP-N-acetyl-D-glucosamine + Galbeta(1-4)GlcNAcbeta(1-3)Galbeta(1-4)GlcNAcbeta(1-3)Galbeta(1-4)Glc -> UDP + Galbeta(1-4)GlcNAcbeta(1-3)(GlcNAcbeta(1-6))Galbeta(1-4)GlcNAcbeta(1-3)Galbeta(1-4)Glc (IGnT A: at 170% of the rate with lacto-N-neotetraose); Mus musculus [Chen 2000]
- UDP-N-acetyl-D-glucosamine + Galbeta(1-4)GlcNAcbeta(1-3)Galbeta(1-4)GlcNAcbeta(1-3)Galbeta(1-4)Glc -> UDP + Galbeta(1-4)GlcNAcbeta(1-3)(GlcNAcbeta(1-6))Galbeta(1-4)GlcNAcbeta(1-3)Galbeta(1-4)Glc (IGnT B: at 181% of the rate with lacto-N-neotetraose; product: IGnT B: major product, minor product is Galbeta(1-4)GlcNAcbeta(1-3)Galbeta(1-4)GlcNAcbeta(1-3)(GlcNAcbeta(1-6))Galbeta(1-4)Glc, IGnT B forms beta-1,6 branch in both of the internal galactosyl residues, prolonged incubation results in di-branched oligosaccharide); Mus musculus [Chen 2000]
- UDP-N-acetyl-D-glucosamine + Galbeta(1-4)GlcNAcbeta(1-3)Galbeta(1-4)GlcNAcbeta(1-3)Galbeta(1-4)Glc -> UDP + Galbeta(1-4)GlcNAcbeta(1-3)(GlcNAcbeta(1-6))Galbeta(1-4)GlcNAcbeta(1-3)Galbeta(1-4)Glc (i.e. para-lacto-N-neohexaose); Mus musculus [Chen 2000]
- UDP-N-acetyl-D-glucosamine + Galbeta(1-4)GlcNAcbeta(1-3)Galbeta(1-4)GlcNAcbeta(1-3)Galbeta(1-4)Glc -> UDP + Galbeta(1-4)GlcNAcbeta(1-3)(GlcNAcbeta(1-6))Galbeta(1-4)GlcNAcbeta(1-3)Galbeta(1-4)Glc (i.e. para-lacto-N-neohexaose; product: IGnT B: major product, minor product is Galbeta(1-4)GlcNAcbeta(1-3)Galbeta(1-4)GlcNAcbeta(1-3)(GlcNAcbeta(1-6))Galbeta(1-4)Glc, IGnT B forms beta-1,6 branch in both of the internal galactosyl residues, prolonged incubation results in di-branched oligosaccharide); Mus musculus [Chen 2000]
- UDP-N-acetyl-D-glucosamine + Galbeta(1-4)GlcNAcbeta(1-3)Galbeta(1-4)GlcNAcbeta(1-3)Galbeta(1-4)GlcNAc -> UDP + Galbeta(1-4)GlcNAcbeta(1-3)(GlcNAcbeta(1-6))Galbeta(1-4)GlcNAcbeta(1-3)Galbeta(1-4)GlcNAc (IGnT A: at 194% of the rate with lacto-N-neotetraose); Mus musculus [Chen 2000]
- UDP-N-acetyl-D-glucosamine + Galbeta(1-4)GlcNAcbeta(1-3)Galbeta(1-4)GlcNAcbeta(1-3)Galbeta(1-4)GlcNAc -> UDP + Galbeta(1-4)GlcNAcbeta(1-3)(GlcNAcbeta(1-6))Galbeta(1-4)GlcNAcbeta(1-3)Galbeta(1-4)GlcNAc (IGnT B: at 164% of the rate with lacto-N-neotetraose); Mus musculus [Chen 2000]
- UDP-N-acetyl-D-glucosamine + Galbeta(1-4)GlcNAcbeta(1-3)Galbeta(1-4)GlcNAcbeta(1-3)Galbeta(1-4)GlcNAc -> UDP + Galbeta(1-4)GlcNAcbeta(1-3)(GlcNAcbeta(1-6))Galbeta(1-4)GlcNAcbeta(1-3)Galbeta(1-4)GlcNAc (cIGnT6; product: cIGnT6, 60% of the heptasaccharide product, 40% of the heptasaccharide product is Galbeta(1-4)GlcNAcbeta(1-3)Galbeta(1-4)GlcNAcbeta(1-3)(GlcNAcbeta(1-6))Galbeta(1-4)GlcNAc, 95% heptasaccharide and 5% di-branched octasaccharide product); Sus scrofa [Sakamoto 1998]
- UDP-N-acetyl-D-glucosamine + Galbeta(1-4)GlcNAcbeta(1-3)Galbeta(1-4)GlcNAcbeta(1-3)Galbeta(1-4)GlcNAcbeta(1-3)Galbeta(1-4)GlcNAc -> UDP + (GlcNAc)1-Galbeta(1-4)GlcNAcbeta(1-3)Galbeta(1-4)GlcNAcbeta(1-3)Galbeta(1-4)GlcNAcbeta(1-3)Galbeta(1-4)GlcNAc (cIGnT; product: also as product: (GlcNAc)2-Galbeta(1-4)GlcNAcbeta(1-3)Galbeta(1-4)GlcNAcbeta(1-3)Galbeta(1-4)GlcNAcbeta(1-3)Galbeta(1-4)GlcNAc, cIGnT6 generates in a partial reaction nona- and decasaccharide products, which represent mixtures of isomers carrying one or two GlcNAc-branches on the linear octasaccharide acceptor); Homo sapiens [Mattila 1998]
- UDP-N-acetyl-D-glucosamine + GlcNAcbeta(1-3)Galbeta(1-3)GalNAcalpha1-R -> UDP + GlcNAcbeta(1-3)(GlcNAcbeta(1-6))Galbeta(1-3)GalNAcalpha1-R (dIGnT); Sus scrofa [Fukuda 2002]
- UDP-N-acetyl-D-glucosamine + GlcNAcbeta(1-3)Galbeta(1-4)Glc -> UDP + GlcNAcbeta(1-3)(GlcNAcbeta(1-6))Galbeta(1-4)Glc (dIGnT); Sus scrofa [Fukuda 2002]
- UDP-N-acetyl-D-glucosamine + GlcNAcbeta(1-3)Galbeta(1-4)Glc(NAc)beta1-R -> UDP + GlcNAcbeta(1-3)(GlcNAcbeta(1-6))Galbeta(1-4)Glc(NAc)beta1-R (dIGnT); Sus scrofa [Fukuda 2002]
- UDP-N-acetyl-D-glucosamine + GlcNAcbeta(1-3)Galbeta(1-4)GlcNAc -> UDP + GlcNAcbeta(1-3)(GlcNAcbeta(1-6))Galbeta(1-4)GlcNAc (very poor acceptor, reaction rate is 2% of that with GlcNAcbeta(1-3)Galbeta(1-4)GlcNAcbeta(1-3)Galbeta(1-4)GlcNAc); Homo sapiens [Leppänen 1991]
- UDP-N-acetyl-D-glucosamine + GlcNAcbeta(1-3)Galbeta(1-4)GlcNAcbeta(1-3)Gal -> ? (poor acceptor, reaction rate is 6% of that with GlcNAcbeta(1-3)Galbeta(1-4)GlcNAcbeta(1-3)Galbeta(1-4)GlcNAc); Homo sapiens [Leppänen 1991]
- UDP-N-acetyl-D-glucosamine + GlcNAcbeta(1-3)Galbeta(1-4)GlcNAcbeta(1-3)Galbeta(1-4)Glc -> UDP + GlcNAcbeta(1-3)Galbeta(1-4)GlcNAcbeta(1-3)(GlcNAcbeta(1-6))Galbeta(1-4)Glc (IGnT A: at 22% of the rate with lacto-N-neotetraose; product: only product); Mus musculus [Chen 2000]
- UDP-N-acetyl-D-glucosamine + GlcNAcbeta(1-3)Galbeta(1-4)GlcNAcbeta(1-3)Galbeta(1-4)Glc -> UDP + GlcNAcbeta(1-3)Galbeta(1-4)GlcNAcbeta(1-3)(GlcNAcbeta(1-6))Galbeta(1-4)Glc (IGnT B: at 41% of the rate with lacto-N-neotetraose; product: only product); Mus musculus [Chen 2000]
- UDP-N-acetyl-D-glucosamine + GlcNAcbeta(1-3)Galbeta(1-4)GlcNAcbeta(1-3)Galbeta(1-4)Glc -> UDP + GlcNAcbeta(1-3)Galbeta(1-4)GlcNAcbeta(1-3)(GlcNAcbeta(1-6))Galbeta(1-4)Glc (reaction rate is 41% of that with GlcNAcbeta(1-3)Galbeta(1-4)GlcNAcbeta(1-3)Galbeta(1-4)GlcNAc); Homo sapiens [Leppänen 1991]
- UDP-N-acetyl-D-glucosamine + GlcNAcbeta(1-3)Galbeta(1-4)GlcNAcbeta(1-3)Galbeta(1-4)GlcNAc -> UDP + GlcNAcbeta(1-3)Galbeta(1-4)GlcNAcbeta(1-3)(GlcNAcbeta(1-6))Galbeta(1-4)GlcNAc (GlcNAc residue at the reducing end side of the branching galactose plays a role in the reaction); Homo sapiens [Leppänen 1991]
- UDP-N-acetyl-D-glucosamine + GlcNAcbeta(1-3)Galbeta(1-4)GlcNAcbeta(1-3)Galbeta(1-4)GlcNAc -> UDP + GlcNAcbeta(1-3)Galbeta(1-4)GlcNAcbeta(1-3)(GlcNAcbeta(1-6))Galbeta(1-4)GlcNAc (cIGnT6); Sus scrofa [Sakamoto 1998]
- UDP-N-acetyl-D-glucosamine + GlcNAcbeta1-3Galbeta1-4Glc-2-aminopyridine -> UDP + GlcNAcbeta1-3(GlcNAcbeta1-6)Galbeta1-4Glc-2-aminopyridine; Rattus norvegicus [Korekane 2003]
- UDP-N-acetyl-D-glucosamine + lactose -> UDP + GlcNAcbeta(1-6)Galbeta(1-4)Glc; Homo sapiens [Zielenski 1983]
- UDP-N-acetyl-D-glucosamine + N-acetyllactosamine -> UDP + GlcNAcbeta(1-6)Galbeta(1-4)GlcNAc; Homo sapiens [Zielenski 1983]
- UDP-N-acetyl-D-glucosamine + NeuAcalpha(2-3)Galbeta(1-4)GlcNacbeta(1-3)Galbeta(1-4)Glc -> ? (IGnT A: at 35% of the rate with lacto-N-neotetraose); Mus musculus [Chen 2000]
- UDP-N-acetyl-D-glucosamine + NeuAcalpha(2-3)Galbeta(1-4)GlcNacbeta(1-3)Galbeta(1-4)Glc -> ? (IGnT B: at 123% of the rate with lacto-N-neotetraose); Mus musculus [Chen 2000]
- UDP-N-acetyl-D-glucosamine + NeuAcalpha(2-6)Galbeta(1-4)GlcNacbeta(1-3)Galbeta(1-4)Glc -> ? (IGnT A: at 256% of the rate with lacto-N-neotetraose); Mus musculus [Chen 2000]
- UDP-N-acetyl-D-glucosamine + NeuAcalpha(2-6)Galbeta(1-4)GlcNacbeta(1-3)Galbeta(1-4)Glc -> ? (IGnT B: at 148% of the rate with lacto-N-neotetraose); Mus musculus [Chen 2000]
- UDP-N-acetyl-D-glucosamine + poly-N-acetyllactosamine -> ?; Mus musculus, Sus scrofa [Fukuda 2002]
- UDP-N-acetyl-D-glucosamine + poly-N-acetyllactosamine -> ? (IGnT); Homo sapiens [Bierhuizen 1995]
- UDP-N-acetyl-D-glucosamine + poly-N-acetyllactosamine -> ? (cIGnT6); Sus scrofa [Sakamoto 1998]
- UDP-N-acetyl-D-glucosamine + poly-N-acetyllactosamine -> ? (cIGnT6 transfers one or multiple GlcNAc branches to midchain galactoses of long linear polylactosamines); Homo sapiens [Mattila 1998]
- UDP-N-acetyl-D-glucosamine + poly-N-acetyllactosamine -> ? (forms branches in poly-N-acetyllactosamines); Mus musculus, Homo sapiens, Sus scrofa [Chen 2000, Bierhuizen 1995, Mattila 1998, Sakamoto 1998]
- UDP-N-acetyl-D-glucosamine + poly-N-acetyllactosamine -> ? (transfer of GlcNAc to beta1,4-linked Gal residue in a linear poly-N-acetyllactosamine with the approximate structure Galbeta(1-4)GlcNAcbeta(1-3)Galbeta(1-4)Glc(NAc)-R, forming Galbeta(1-4)GlcNAcbeta(1-3)(GlcNAcbeta(1-6))Galbeta(1-4)Glc(NAc)-R); Homo sapiens [Fukuda 2002]
- UDP-N-acetyl-D-glucosamine + poly-N-acetyllactosamine forms branches in poly-N-acetyllactosamines, which bear the I blood group antigen; products: (not stated); Mus musculus [Chen 2001]
- UDP-N-acetyl-D-glucosamine + poly-N-acetyllactosamine forms branches in poly-N-acetyllactosamines; products: (not stated); Mus musculus [Chen 2001]
- UDP-N-acetyl-D-glucosamine + porcine submaxillary asialo-afuco-mucin -> UDP + N-acetylglucosaminylated porcine submaxillary asialo-afuco-mucin (poor acceptor, Galbeta(1-3)GalNAc as terminal acceptor structure); Rattus norvegicus [Van den Eijnden 1983]
- UDP-N-acetyl-D-glucosamine + pyridylaminated Galbeta(1-4)GlcNAcbeta(1-3)Galbeta(1-4)Glc -> UDP + pyridylaminated Galbeta(1-4)GlcNAcbeta(1-3)(GlcNAcbeta(1-6))Galbeta(1-4)Glc (i.e. pyridylaminated lacto-N-neotetraose, cIGnT6); Sus scrofa [Sakamoto 1998]

Metals and ions:
- no requirement for any divalent metal ions; Sus scrofa [Sakamoto 1998]
- Cd2+ (CdCl2, slightly stimulates); Rattus norvegicus [Van den Eijnden 1983]
- Mg2+ (MgCl2, slightly stimulates); Rattus norvegicus [Van den Eijnden 1983]
- Mn2+ (MnCl2, 10-25 mM for optimal activity required); Rattus norvegicus [Van den Eijnden 1983]
- Mn2+ (requirement); Homo sapiens [Zielenski 1983]

Inhibitors (-):
- AMP (10% inhibition); Sus scrofa [Sakamoto 1998]
- CaCl2; Rattus norvegicus [Van den Eijnden 1983]
- CuCl2; Sus scrofa [Sakamoto 1998]
- EDTA; Rattus norvegicus [Van den Eijnden 1983]
- GDP (19% inhibition); Sus scrofa [Sakamoto 1998]
- NiCl2; Sus scrofa [Sakamoto 1998]
- talniflumate (inhibits GCNT3 and mucins in genetically engineered mice in vivo); Mus musculus [Rao 2016]
- UDP (most potent inhibitor of donor substrate analogues, complete inhibition); Sus scrofa [Sakamoto 1998]
- UDP-galactose (42% inhibition); Sus scrofa [Sakamoto 1998]
- UDP-glucose (51% inhibition); Sus scrofa [Sakamoto 1998]
- UDP-glucuronic acid (36% inhibition); Sus scrofa [Sakamoto 1998]
- UDP-hexanolamine (66% inhibition); Sus scrofa [Sakamoto 1998]
- UMP (41% inhibition); Sus scrofa [Sakamoto 1998]
- UTP (most potent inhibitor of donor substrate analogues, complete inhibition); Sus scrofa [Sakamoto 1998]
- ZnCl2; Rattus norvegicus, Sus scrofa [Van den Eijnden 1983, Sakamoto 1998]

KM:
- 0.44 mM for Galbeta(1-4)GlcNAcbeta(1-3)Galbeta(1-4)Glc (IGnT B); Mus musculus [Chen 2000]
- 0.52 mM for NeuAcalpha(2-6)Galbeta(1-4)GlcNacbeta(1-3)Galbeta(1-4)Glc (IGnT B); Mus musculus [Chen 2000]
- 0.55 mM for Galbeta(1-4)GlcNAcbeta(1-3)Galbeta(1-4)GlcNAcbeta(1-3)Galbeta(1-4)Glc (IGnT B); Mus musculus [Chen 2000]
- 0.96 mM for pyridylaminated lacto-N-neotetraose; Sus scrofa [Sakamoto 1998]
- 2.59 mM for UDP-N-acetyl-D-glucosamine; Sus scrofa [Sakamoto 1998]

Specific activity:
- when expressed as proteins IGnT B shows higher specific activity than IGnT A; Mus musculus [Chen 2000]
- 0.058 µmol/min/mg; Sus scrofa [Sakamoto 1998]
- 0.084 µmol/min/mg; Rattus norvegicus [Korekane 2003]

Function:
- malfunction (C2GnT2 deficiency, impair of mucosal barrier, increase of susceptibility to colitis, reduced immunoglobulin abundance, loss of all core 4 O-glycan biosynthetic activity); Mus musculus [Stone 2009]
- malfunction (GCNT3 overexpression reduces 5-fluorouracil resistance in colorectal cancer (CRC) cells. GCNT3 overexpression reduces proliferation, invasion and changes metabolic capacities of CRC cells. The enzyme's overexpression in epithelial ovarian cancer (EOC) patients is associated with better clinical outcome and response to initial therapy); Homo sapiens [Fernandez 2018]
- malfunction (analysis of pleiotropic effect of mutations in GCNT2, especially frameshift mutation N388R, causing congenital cataract and a rare adult I blood group phenotype, detailed overview); Homo sapiens [Cheong 2017]
- malfunction (ectopic overexpression of GCNT2 enhances cell detachment, adhesion to endothelial cells, cell migration and invasion in vitro, and lung metastasis of breast cancer cells in vivo. Knockdown of GCNT2 expression decreases cell migration and invasion in vitro and lung metastasis in vivo. Diminution of the glycosyltransferase activity of I-branching beta-1,6-N-acetylglucosaminyl transferase 2 (GCNT2) abrogates its cell migration and invasion-promoting function and synergistic effect with TGF-beta to induce EMT, effect of GCNT2 expression knockdown on oncogenic properties, overview); Homo sapiens [Zhang 2011]
- malfunction (in mouse pancreatic cancer tumors, GCNT3 upregulation is correlated with increased expression of mucins. Aberrant GCNT3 expression is associated with increased mucin production, aggressive tumorigenesis, and reduced survival. CRISPR-mediated knockout of GCNT3 in pancreatic cancer cells reduced proliferation and spheroid formation); Mus musculus [Rao 2016]
- malfunction (manipulation of I-branching N-acetylglucosaminyltransferase (GCNT2) expression in esophageal squamous cell carcinoma cells has no effect on cell proliferation. Overexpression of GCNT2 promotes the migration and invasion, and this effect is associated with increased expression of N-cadherin and vimentin and decreased expression of E-cadherin in KYSE30 and EC9706 cells. Knockdown of GCNT2 decreased the expression of N-cadherin and vimentin, increases the expression of E-cadherin, and inhibits the migration and invasion in KYSE150 and EC109 cells); Homo sapiens [Peng 2019]
- malfunction (talniflumate alone and in combination with low-dose gefitinib reduces GCNT3 expression, leading to the disrupted production of mucins in vivo and in vitro. Aberrant GCNT3 expression is associated with increased mucin production, aggressive tumorigenesis, and reduced patient survival. CRISPR-mediated knockout of GCNT3 in pancreatic cancer cells reduced proliferation and spheroid formation); Homo sapiens [Rao 2016]
- malfunction miR-BART1-5p directly targets GCNT3. In addition, miR-BART1-5p mimics transfection is observed to reduce cell proliferation and migration, while miR-BART1-5p inhibitor increases cell proliferation and migration following transfection. In conclusion, both miR-BART1-5p and knockdown of GCNT3 inhibit cell proliferation and migration; Homo sapiens [Liu 2020]
- metabolism (GCNT2 is a direct target of the TGF-beta-smad pathway and that change in GCNT2 expression modulates EMT induced by TGF-beta1 treatment. Involvement of GCNT2 in EMT and TGF-beta signaling, and further glycosylation modification of E-cadherin by GCNT2, are the underlying integrative mechanisms for breast cancer metastasis. GCNT2 contributes to distal metastasis in vivo); Homo sapiens [Zhang 2011]
- metabolism (integrated transcriptomic and proteomic analyses reveal that GCNT3 is linked to cellular cycle, mitosis and proliferation, response to drugs and metabolism pathways. The vascular epithelial growth factor A (VEGFA) arises as an attractive partner of GCNT3 functions in cell invasion and resistance); Homo sapiens [Fernandez 2018]
- physiological function (GCNT2 is a gene contributing to breast cancer metastasis with preferential expression in basal-like breast cancer. GCNT2 induces epithelial-mesenchymal transition and promotes migration and invasion in esophageal squamous cell carcinoma cells. Involvement of GCNT2 in the epithelial-to-mesenchymal transition (EMT). Specifically, the expression of E-cadherin is significantly changed upon GCNT2 expression at the protein level but not at the RNA level); Homo sapiens [Zhang 2011]
- physiological function (core 2 beta-1,6-N-acetylglucosaminyltransferase (GCNT3) is a core mucin-synthesizing enzyme); Mus musculus [Rao 2016]
- physiological function (core 2 beta-1,6-N-acetylglucosaminyltransferase (GCNT3) is a core mucin-synthesizing enzyme. Correlations between GCNT3 expression and pancreatic tumor progression, Kaplan-Meier analysis of patients' survival by GCNT3 expression level, overview); Homo sapiens [Rao 2016]
- physiological function (overall survival is significantly lower in esophageal squamous cell carcinoma patients with high GCNT2 expression than those with low GCNT2 expression); Homo sapiens [Peng 2019]
- physiological function (the mucin-type core 2 1,6-N-acetylglucosaminyltransferase enzyme (C2GnT-M), encoded by the GCNT3 gene, is a glycosyltransferase enzyme whose expression is altered in cancer processes. GCNT3 catalyzes the formation of core 2 O-glycan, core 4 O-glycan and I branches and its pattern of expression is mainly associated with colorectal cancer (CRC) prognosis. GCNT3 transfection in certain CRC cells reduces cell proliferation, adhesion, invasion, and induced cell death, and also inhibits tumor growth in vivo. Role of glycosyltransferase enzyme GCNT3 in colon and ovarian cancer prognosis and chemoresistance, overview. Integrated transcriptomic and proteomic analyses reveal that GCNT3 is linked to cellular cycle, mitosis and proliferation, response to drugs and metabolism pathways. GCNT3 overexpression contributes to reduce 5-fluorouracil resistance in metastatic CRC cells. GCNT3 also diminishes cell invasion and VEGFA expression in EOC cells. GCNT3 is a cancer prognostic factor. GCNT3 diminishes cell proliferation, invasion and alters metabolic properties of CRC cells. GCNT3 high-expressing Stage III-IV EOC patients have better response to conventional treatment and clinical outcome); Homo sapiens [Fernandez 2018]
- physiological function O-glycan synthase glucosamine (N-acetyl)transferase 3 (GCNT3) is a mucin-type responsible for catalyzing core 2 and core 4 O-glycans and forming O-linked glycosylation in protein biosynthesis. Abnormal expression of GCNT3 promotes the progression of several human cancers. GCNT3 expression in Epstein-Barr virus (EBV)-associated gastric cancer cells and tissues is lower than in EBV-negative gastric cancer cells and tissues, and high expression is significantly associated with advanced tumor-lymph node metastasis. EBV may regulate GCNT3 by affecting the NF-kappaB signaling pathway. Patients with EBV-associated gastric cancer (EBVaGC) have a good survival rate. EBV potentially regulates GCNT3 by affecting the NF-kappaB signaling pathway; Homo sapiens [Liu 2020]

References:
[Van den Eijnden 1983] Van den Eijnden, D.H.; Winterwerp, H.; Smeeman, P.; Schiphorst, W.E.C.M. Novikoff ascites tumor cells contain N-acetyllactosaminide beta 1-3 and beta 1-6 N-acetylglucosaminyltransferase activity (1983), J. Biol. Chem., 258, 3435-3437.
[Leppänen 1991] Leppänen, A.; Penttilä, L.; Niemelä, R.; Helin, J.; Seppo, A.; Lusa, S.; Renkonen, O. Human serum contains a novel beta 1,6-N-acetylglucosaminyltransferase activity that is involved in midchain branching of oligo (N-acetyllactosaminoglycans) (1991), Biochemistry, 30, 9287-9296.
[Zielenski 1983] Zielenski, J.; Koscielak, J. The occurrence of two novel N-acetylglucosaminyltransferase activities in human serum (1983), FEBS Lett., 158, 164-168.
[Chen 2001] Chen, G.Y.; Kurosawa, N.; Muramatsu, T. Functional analysis of promoter activity of murine beta-1,6-N-acetylglucosaminyltransferase (2001), Gene, 275, 253-259.
[Chen 2000] Chen, G.Y.; Kurosawa, N.; Muramatsu, T. A novel variant form of murine beta-1,6-N-acetylglucosaminyltransferase forming branches in poly-N-acetyllactosamines (2000), Glycobiology, 10, 1001-1011.
[Bierhuizen 1995] Bierhuizen, M.F.A.; Maemura, K.; Kudo, S.; Fukuda, M. Genomic organization of core 2 and I branching beta-1,6-N-acetylglucosaminyltransferases. Implication for evolution of the beta-1,6-N-acetylglucosaminyltransferase gene family (1995), Glycobiology, 5, 417-425.
[Mattila 1998] Mattila, P.; Salminen, H.; Hirvas, L.; Niittymäki, J.; Salo, H.; Niemelä, R.; Fukuda, M.; Renkonen, O.; Renkonen, R. The centrally acting beta1,6N-acetylglucosaminyltransferase (GlcNAc to Gal). Functional expression, purification, and acceptor specificity of a human enzyme involved in midchain branching of linear poly-N-acetyllactosamines (1998), J. Biol. Chem., 273, 27633-27639.
[Sakamoto 1998] Sakamoto, Y.; Taguchi, T.; Tano, Y.; Ogawa, T.; Leppänen, A.; Kinnunen, M.; Aitio, O.; Parmanne, P.; Renkonen, O.; Taniguchi, N. Purification and characterization of UDP-GlcNAc:Galb1-4-GlcNAcb1-3*Galb1-4Glc(NAc)-R(GlcNAc to *Gal) beta1,6N-acetylglucosaminyltransferase from hog small intestine (1998), J. Biol. Chem., 273, 27625-27632.
[Fukuda 2002] Fukuda, M. beta6-N-acetylglucosaminyltransferase (IGnT) (2002), Handbook of Glycosyltransferases and Related Genes, 2002, 125-132.
[Bennett 2002] Bennett, E.M.; Ekstrom, J.L.; Pegg, A.E.; Ealick, S.E. Monomeric S-adenosylmethionine decarboxylase from plants provides an alternative to putrescine stimulation (2002), Biochemistry, 41, 14509-14517.
[Korekane 2003] Korekane, H.; Taguchi, T.; Sakamoto, Y.; Honke, K.; Dohmae, N.; Salminen, H.; Toivonen, S.; Helin, J.; Takio, K.; Renkonen, O.; Taniguchi, N. Purification and cDNA cloning of UDP-GlcNAc:GlcNAcbeta1-3Galbeta1-4Glc(NAc)-R [GlcNAc to Gal] beta1,6N-acetylglucosaminyltransferase from rat small intestine: A major carrier of dIGnT activity in rat small intestine (2003), Glycobiology, 13, 387-400.
[Li 2007] Li, C.; Wu, Q. Adaptive evolution of multiple-variable exons and structural diversity of drug-metabolizing enzymes (2007), BMC Evol. Biol., 7, 69.
[Muramatsu 2008] Muramatsu, H.; Kusano, T.; Sato, M.; Oda, Y.; Kobori, K.; Muramatsu, T. Embryonic stem cells deficient in I beta1,6-N-acetylglucosaminyltransferase exhibit reduced expression of embryoglycan and the loss of a Lewis X antigen, 4C9 (2008), Glycobiology, 18, 242-249.
[Stone 2009] Stone, E.L.; Ismail, M.N.; Lee, S.H.; Luu, Y.; Ramirez, K.; Haslam, S.M.; Ho, S.B.; Dell, A.; Fukuda, M.; Marth, J.D. Glycosyltransferase function in core 2-type protein O glycosylation (2009), Mol. Cell. Biol., 29, 3770-3782.
[Zhang 2011] Zhang, H.; Meng, F.; Wu, S.; Kreike, B.; Sethi, S.; Chen, W.; Miller, F.R.; Wu, G. Engagement of I-branching beta-1,6-N-acetylglucosaminyltransferase 2 in breast cancer metastasis and TGF-beta signaling (2011), Cancer Res., 71, 4846-4856 .
[Rao 2016] Rao, C.V.; Janakiram, N.B.; Madka, V.; Kumar, G.; Scott, E.J.; Pathuri, G.; Bryant, T.; Kutche, H.; Zhang, Y.; Biddick, L.; Gali, H.; Zhao, Y.D.; Lightfoot, S.; Mohammed, A. Small-molecule inhibition of GCNT3 disrupts mucin biosynthesis and malignant cellular behaviors in pancreatic cancer (2016), Cancer Res., 76, 1965-1974 .
[Peng 2019] Peng, F.; He, Q.; Cheng, C.; Pan, J. GCNT2 induces epithelial-mesenchymal transition and promotes migration and invasion in esophageal squamous cell carcinoma cells (2019), Cell Biochem. Funct., 37, 42-51 .
[Cheong 2017] Cheong, S.S.; Hull, S.; Jones, B.; Chana, R.; Thornton, N.; Plagnol, V.; Moore, A.T.; Hardcastle, A.J. Pleiotropic effect of a novel mutation in GCNT2 causing congenital cataract and a rare adult i blood group phenotype (2017), Hum. Genome Var., 4, 17004 .
[Fernandez 2018] Fernandez, L.P.; Sanchez-Martinez, R.; Vargas, T.; Herranz, J.; Martin-Hernandez, R.; Mendiola, M.; Hardisson, D.; Reglero, G.; Feliu, J.; Redondo, A.; Ramirez de Molina, A. The role of glycosyltransferase enzyme GCNT3 in colon and ovarian cancer prognosis and chemoresistance (2018), Sci. Rep., 8, 8485 .
[Liu 2020] Liu, J.; Zhang, Y.; Liu, W.; Zhang, Q.; Xiao, H.; Song, H.; Luo, B. MiR-BART1-5p targets core 2beta-1,6-acetylglucosaminyltransferase GCNT3 to inhibit cell proliferation and migration in EBV-associated gastric cancer (2020), Virology, 541, 63-74 .